EIF3E (eukaryotic translation initiation factor 3, subunit E)
Signalling relations curated in SPIKE. Organism: Homo sapiens.

Member of: eIF3 subunits complex (complex)
Upstream: ATM regulates (effect not stated) EIF3E by phosphorylation. Homolog of Mice gene Eif3s6 ID 16341 [Matsuoka 2007, PMID 17525332]
Upstream: MYC activates (+) EIF3E by transcription regulation. MYC putative target genes [Zeller 2006, PMID 17093053]
Interacts with: PRRC2A (IP) [PMID 14667819, 16713569]; PRKAB1 (Y2H) [PMID 17145710]; ARF6 (Y2H) [PMID 17145710]; IFIT1 (IP) [PMID 16189514]; GPAA1 (IP) [PMID 16169070]; RGS2 (Y2H) [PMID 17145710, 17353931]; EIF6 (Y2H) [PMID 17145710]; SMURF2 (Y2H) [PMID 18157088]; SMAD9 (IP) [PMID 15231748, 16189514]; TNFRSF14 (Y2H) [PMID 17145710]; CNTF (Y2H) [PMID 17145710, 17353931]; ACTB (Y2H) [PMID 17145710]; SAP18 (Y2H) [PMID 17145710, 17353931]; EIF3A (Y2H) [PMID 17145710, 17353931]; MAGED1 (Y2H) [PMID 17145710, 17353931]; HAP1 (IP) [PMID 16169070, 16713569]; TRIM63 (Y2H) [PMID 18157088]; EIF3L (IP) [PMID 16189514]; GPBP1L1 (Y2H) [PMID 16189514, 17145710]; TRAF6 (Y2H) [PMID 17145710]; EIF1B (Y2H) [PMID 17145710, 17353931]; NSF (IP) [PMID 16169070]; DDX24 (IP) [PMID 16169070]; ATG12 (Y2H) [PMID 17145710]; RUNDC3A (Y2H) [PMID 16189514]
Interacts with: NDRG1 (Y2H) [PMID 17145710]; COPS7B (IP) [PMID 16189514]; DEGS1 (Y2H) [PMID 17145710]